Automatic matches of the figure's words to Homo sapiens gene names (unchecked): C5

Caption: Red numbers indicate anaplerotic pathways, that can refill the levels of C4 intermediates of the cycle: 1 pyruvate carboxylase (mostly in CNS), 2 propionyl-CoA carboxylase, and 3 glutamic pyruvic transaminases (very important in muscle). C5 ketones, branched chain amino acids and heptanoate, are metabolized to propionyl-CoA and can therefore be anaplerotic via the propionyl-CoA carboxylation pathway. OAA–oxaloacetate, 2-OG– 2-oxoglutarate, Ile–isoleucine, Val—valine.
Paper: Triheptanoin Protects Motor Neurons and Delays the Onset of Motor Symptoms in a Mouse Model of Amyotrophic Lateral Sclerosis. Tesfaye W. Tefera, et al. PLoS One. 2016;11(8):e0161816. PMC5001695, F1
Pathway figure: Triheptanoin Protects Motor Neurons and Delays the Onset of Motor Symptoms in a Mouse Model of Amyotrophic Lateral Sclerosis
